SynGO synapse annotation of Cadps2
GO-CAM causal activity model. Organism: Mus musculus.
Rationale: The splice variant CAPS2b can fully rescue deficits in synaptic transmission (evoked release, readiliy-releasable pool) in isolated, autaptic CAPS-1/2 double KO neurons. Moreover, the data indicates that the priming function of CAPS2 lies in the N-terminal part of the protein (Splice variant CAPS2e, lacking the C-terminal MUN domain) can still (at least partially) rescue deficits in the readily-releasable pool size.. Experimental description: We cloned the mouse cDNAs of all CAPS2 splice variants as IRES-eGFP constructs into a Semliki Forest virus vector (pSFV1)... CAPS1/CAPS2-deficient (DKO) mice (Jockusch et al., 2007) from days e18 and e19...
Gene products: Cadps2

Annotated activities:
1. activity of Cadps2 [PMID 25437547]
   part of: synaptic vesicle priming (occurs in glutamatergic synapse (part of hippocampal formation)) [PMID 25437547]